10 reactions in ModelSEED biochemistry, ordered through shared intermediates.

1. rxn16082 | dienelactone hydrolase | H+ + 3-Chloro-2-methylmaleylacetate => H2O + 3-Chloro-2-methyldienelactone | EC 3.1.1.45
2. rxn16084 | dienelactone hydrolase | H+ + 2-Chloro-5-methylmaleylacetate => H2O + 2-Chloro-5-methyl-cis-dienelactone | EC 3.1.1.45
3. rxn16083 | chloromuconate cycloisomerase | Cl- + 2-Chloro-5-methyl-cis-dienelactone => 3,5-Dichloro-2-methylmuconate | EC 5.5.1.7
4. rxn16077 | chloromuconate chloromuconate | H+ + 3,5-Dichloro-2-methylmuconate <=> 3,5-Dichloro-2-methylmuconolactone | EC 5.5.1.7
5. rxn16079 | chloromuconate cycloisomerase | 3,5-Dichloro-2-methylmuconolactone <=> H+ + Cl- + 3-Chloro-2-methyldienelactone | EC 5.5.1.7
6. rxn20848 | RXN-10090.c | NADH + O2 + H+ + 2,4-Dichlorotoluene => NAD + 2,4-dichlorotoluene dihydrodiol
7. rxn20851 | RXN-10093.c | NAD + 2,4-dichlorotoluene dihydrodiol => NADH + H+ + 4,6-Dichloro-3-methylcatechol
8. rxn16076 | R09214 | O2 + 4,6-Dichloro-3-methylcatechol => 2 H+ + 3,5-Dichloro-2-methylmuconate | EC 1.13.11.-
9. rxn46386 | unnamed reaction | H+ + 3,5-Dichloro-2-methylmuconate => 2-(2,4-dichloro-5-oxofuran-2-yl)propanoate
10. rxn47375 | unnamed reaction | 2-(2,4-dichloro-5-oxofuran-2-yl)propanoate <=> H+ + Cl- + 2-Chloro-5-methyl-cis-dienelactone

The MetaCyc pathway above is 2,4-dichlorotoluene degradation.
Classes: Dichlorotoluene Degradation; Chlorotoluene Degradation; Chloroaromatic Compound Degradation; Chlorinated Compound Degradation; Aromatic Compound Degradation; Degradation/Utilization/Assimilation